DNA-directed RNA polymerase III complex
Organism: Caenorhabditis elegans
Complex Portal accession: CPX-2812
Also called: Pol III alpha complex; RNAPIII complex

Catalyzes the transcription of RNA from an DNA template by acting as a nucleotidyl transferase that polymerizes ribonucleotides at the 3-prime end of an RNA transcript. Responsible for the transcription of genes encoding small structured RNAs such as tRNAs, the 7 SL lncRNA, spliceosomal U6 snRNA and ribosomal 5S RNA. Pol III machinery recognizes conserved promoter elements located within the transcribed region, generally the box A and box B sequences, which contribute to the D- and T-loops in the tRNA structure.

Gene Ontology: RNA polymerase III cis-regulatory region sequence-specific DNA binding (GO:0000992); DNA-directed 5'-3' RNA polymerase activity (GO:0003899); nucleus (GO:0005634); RNA polymerase III complex (GO:0005666); transcription initiation at RNA polymerase III promoter (GO:0006384); termination of RNA polymerase III transcription (GO:0006386)

Components:
- rpac-19 (Probable DNA-directed RNA polymerases I and III subunit RPAC2, UniProt P34476)
- F26E4.4 (UniProt P90847)
- W09C3.4 (Probable DNA-directed RNA polymerase III subunit RPC6, UniProt P91529)
- M106.7 (UniProt Q0G841)
- rpb-6 (Probable DNA-directed RNA polymerases I, II, and III subunit RPABC2, UniProt Q17684)
- rpc-1 (UniProt Q18566)
- rpb-8 (Probable DNA-directed RNA polymerases I, II, and III subunit RPABC3, UniProt Q19826)
- W06E11.1 (UniProt Q23206)
- rpc-25 (UniProt Q23645)
- rpc-2 (UniProt Q27492)
- let-611 (UniProt Q8IG67)
- rpb-10 (DNA-directed RNA polymerases I, II, and III subunit RPABC5, UniProt Q9GR61)
- Y47G6A.9 (UniProt Q9N3T3)
- rpc-11 (UniProt Q9N4B7)
- rpb-5 (DNA-directed RNA polymerases I, II, and III subunit RPABC1, UniProt Q9N5K2)
- rpb-12 (UniProt Q9U3I0)
- rpac-40 (UniProt Q9UAY9)

EC: 2.7.7.6
Rhea reactions: RHEA:21248
Evidence: biological system reconstruction evidence based on inference from background scientific knowledge used in manual assertion (ECO:0005547)
References: PMID 16877568